Reaction: DIBOA (MNXM1108040) + beta-D-glucose (MNXM1364060) = DIBOA beta-D-glucoside (MNXM730511) + H2O (WATER)
Mass and charge balanced.
Compounds:
- DIBOA (MNXM1108040; chebi:63558), C8H7NO4, charge 0, SMILES O=C1C(O)OC2=C(C=CC=C2)N1O
- beta-D-glucose (MNXM1364060; chebi:15903), C6H12O6, charge 0, SMILES OC[C@H]1O[C@@H](O)[C@H](O)[C@@H](O)[C@@H]1O
- DIBOA beta-D-glucoside (MNXM730511; chebi:63670), C14H17NO9, charge 0, SMILES O=C1[C@@H](O[C@@H]2O[C@H](CO)[C@@H](O)[C@H](O)[C@H]2O)OC2=C(C=CC=C2)N1O
- H2O (WATER; mnx:WATER), H2O, charge 0, SMILES [H]O[H]

The same reaction in each source database:
- SABIO-RK: H2O + DIBOA glucoside = beta-D-Glucose + DIBOA
- ModelSEED: H2O + (2R)-4-hydroxy-3-oxo-3,4-dihydro-2H-1,4-benzoxazin-2-yl beta-D-glucopyranoside = beta-D-Glucose + DIBOA

Names: DIBOA glucoside beta-D-glucosidase; RXN-13137.c; 4-hydroxy-7-methoxy-3-oxo-3,4-dihydro-2H-1,4-benzoxazin-2-yl glucoside beta-D-glucosidase
EC numbers: 3.2.1.-; 3.2.1.182 (4-hydroxy-7-methoxy-3-oxo-3,4-dihydro-2H-1,4-benzoxazin-2-yl glucoside beta-D-glucosidase)
Source identifiers: SABIO-RK 14140, ModelSEED rxn23411
MetaNetX MNXR172045
